One carbon pool by folate in Corynebacterium striatum
Subsystem of iCstrKCNa01FB23 (BioModels MODEL2304270005), a genome-scale metabolic model of Corynebacterium striatum. It holds 16 reactions and 13 genes.

reaction | equation | compartment | EC | gene rule | PMID
Folate reductase | Nicotinamide adenine dinucleotide phosphate - reduced + Folate → 7,8-Dihydrofolate + Nicotinamide adenine dinucleotide phosphate | cytosol | 1.5.1.3 | WP_086891775 | -
Dihydrofolate reductase | 7,8-Dihydrofolate + H+ + Nicotinamide adenine dinucleotide phosphate - reduced ⇌ Nicotinamide adenine dinucleotide phosphate + 5,6,7,8-Tetrahydrofolate | cytosol | 1.5.1.3 | WP_086891775 | -
Phosphoribosylaminoimidazolecarboxamide formyltransferase | 10-Formyltetrahydrofolate + 5-Amino-1-(5-Phospho-D-ribosyl)imidazole-4-carboxamide ⇌ 5-Formamido-1-(5-phospho-D-ribosyl)imidazole-4-carboxamide + 5,6,7,8-Tetrahydrofolate | cytosol | 2.1.2.3 | WP_086891762 | -
Formate-tetrahydrofolate ligase | ATP + Formate + 5,6,7,8-Tetrahydrofolate → 10-Formyltetrahydrofolate + ADP + Phosphate | cytosol | 6.3.4.3 | WP_086891399 | -
Phosphoribosylglycinamide formyltransferase | 10-Formyltetrahydrofolate + N1-(5-Phospho-D-ribosyl)glycinamide ⇌ N2-Formyl-N1-(5-phospho-D-ribosyl)glycinamide + H+ + 5,6,7,8-Tetrahydrofolate | cytosol | 2.1.2.2 | WP_086892453 | -
Glycine hydroxymethyltransferase, reversible | L-Serine + 5,6,7,8-Tetrahydrofolate ⇌ Glycine + H2O + 5,10-Methylenetetrahydrofolate | cytosol | 2.1.2.1 | WP_086891688 | -
Methylenetetrahydrofolate dehydrogenase (NADP) | 5,10-Methylenetetrahydrofolate + Nicotinamide adenine dinucleotide phosphate ⇌ 5,10-Methenyltetrahydrofolate + Nicotinamide adenine dinucleotide phosphate - reduced | cytosol | 1.5.1.5 | WP_086892001 | -
Methenyltetrahydrofolate cyclohydrolase | H2O + 5,10-Methenyltetrahydrofolate ⇌ 10-Formyltetrahydrofolate + H+ | cytosol | 3.5.4.9 | WP_086891399 or WP_086892001 | -
Tetrahydrofolate aminomethyltransferase | H2O + 5,10-Methenyltetrahydrofolate → 5-Formyltetrahydrofolate + H+ | cytosol | 2.1.2.10 | - | -
Aminomethyltransferase | 5-Formyltetrahydrofolate + H+ → H2O + 5,10-Methenyltetrahydrofolate | cytosol | 2.1.2.10 | WP_086891028 | -
5 formethyltetrahydrofolate cyclo ligase | 5-Formyltetrahydrofolate + ATP → ADP + 5,10-Methenyltetrahydrofolate + Phosphate | cytosol | 6.3.3.2 | WP_086891748 | -
Methylenetetrahydrofolate dehydrogenase  NAD | 5,10-Methylenetetrahydrofolate + Nicotinamide adenine dinucleotide → 5,10-Methenyltetrahydrofolate + Nicotinamide adenine dinucleotide - reduced | cytosol | 1.5.1.15 | WP_086892001 | -
5 10 methylenetetrahydrofolatereductase  NADPH | H+ + 5,10-Methylenetetrahydrofolate + Nicotinamide adenine dinucleotide phosphate - reduced → 5-Methyltetrahydrofolate + Nicotinamide adenine dinucleotide phosphate | cytosol | 1.5.1.20 | WP_086890449 | -
Methionine synthase | 5-Methyltetrahydrofolate + L-Homocysteine → L-Methionine + 5,6,7,8-Tetrahydrofolate | cytosol | 2.1.1.13 | WP_086890448 or WP_086891084 | -
METS | 5-Methyltetrahydrofolate + L-Homocysteine → L-Methionine + 5,6,7,8-Tetrahydrofolate | cytosol | 2.1.1.13 | WP_086890448 or WP_086891084 | -
Thymidylate synthase | DUMP + 5,10-Methylenetetrahydrofolate → 7,8-Dihydrofolate + DTMP | cytosol | 2.1.1.45 | WP_086891189 or WP_086891774 | -